motility regulator (morA, PA4601)

Organism: Pseudomonas aeruginosa PAO1
Location: Cytoplasmic Membrane
General function: biological_process, signal transduction, phosphorelay signal transduction system
Specific function: molecular_function, protein binding, signal transducer activity, phosphorelay sensor kinase activity

Gene Ontology:
Component: cellular_component; membrane
Function: molecular_function; protein binding; signal transducer activity; phosphorelay sensor kinase activity
Process: biological_process; signal transduction; phosphorelay signal transduction system